# 6-O-Methyl-N-deacetylisoipecoside aglycon <=> Protoemetine
KEGG reaction R11683

Equation:
6-O-Methyl-N-deacetylisoipecoside aglycon <=> Protoemetine

Compounds:
* Protoemetine (C11816, C19H27NO3)
* 6-O-Methyl-N-deacetylisoipecoside aglycon (C21583, C20H25NO6)

Pathways:
* Isoquinoline alkaloid biosynthesis (map00950)
* Biosynthesis of secondary metabolites (map01110)

Comment:
* unclear reaction
